Organism: Bacillus amyloliquefaciens FZB42
Source: RegPrecise 3
Regulator type: Transcription factor
Regulation mode: repressor
Size: 1 genes in 1 operons
Method: comparative genomics reconstruction; positions are relative to the first gene's start codon

Regulated operons:
Operon dctA
  Site: AGACCAAAAAGACCAAAATGTCCGTTATGATCATAA at -105 (score 4.3)
  dctA (RBAM_004800): C4-dicarboxylate transporter for succinate, fumurate, malate and oxaloacetate

Regulon: DctR regulon
Biological process: C4-dicarboxylate transport
Regulator family: OmpR
Regulator locus tag: RBAM_004790
Regulog: DctR - Bacillales
